MNXR200281: reaction in the MetaNetX namespace

Reaction: (3S,4R,6E)-3-hydroxy-4-methyloct-6-enoate + 2 a reduced ferredoxin [iron-sulfur] cluster + 2 H(+) + O2 = (3R,4R,6E)-2,3-dihydroxy-4-methyloct-6-enoate + 2 an oxidized ferredoxin [iron-sulfur] cluster + H2O
Mass and charge balanced.

The same reaction in each source database:
- MetaCyc RXN-23779: (3S,4R,6E)-3-hydroxy-4-methyloct-6-enoate + dioxygen + 2 a reduced ferredoxin [iron-sulfur] cluster + 2 H+ => (3R,4R,6E)-2,3-dihydroxy-4-methyloct-6-enoate + 2 an oxidized ferredoxin [iron-sulfur] cluster + H2O
